Curated chemical-gene interactions, Comparative Toxicogenomics Database
Organism: Sus scrofa

Effects on cell and tissue processes:
- [deoxynivalenol affects regulation of cellular metabolic process] which results in decreased abundance of the compound, in Intestinal Mucosa, Cell Line (PMID 35307453)

Compound: Polysorbates (MeSH D011136)
